MNXR173497: R06459

Reaction: malonyl-CoA (MNXM1106093) + 12 H(+) (MNXM1) + 5 NADPH (MNXM738702) + 6 (R)-methylmalonyl-CoA (MNXM738783) = 7 CO2 (MNXM13) + 5 NADP(+) (MNXM5) + 7 CoA (MNXM727276) + narbonolide (MNXM7588) + 2 H2O (WATER)
Mass and charge balanced.

The same reaction in each source database:
- ModelSEED rxn15621 (R06459): 5 NADPH + 12 H+ + Malonyl-CoA + 6 L-methylmalonyl-CoA = 2 H2O + 5 NADP + 7 CoA + 7 CO2 + Narbonolide
